KRAS: innate immunity interactions
Curated in InnateDB. Organism: Homo sapiens.

- APP interacts with KRAS (physical association). protein array, PMID 21832049
- ARAF interacts with KRAS (physical association). two hybrid, PMID 25416956
- KRAS physically interacts with RALGDS (physical interaction). two hybrid, PMID 10783161; two hybrid, PMID 7809086; pull down, PMID 7809086; two hybrid, PMID 21988832
- KRAS physically interacts with RAP1GDS1 (physical interaction). two hybrid, PMID 11948427
- KRAS physically interacts with RASSF2 (physical interaction). anti tag coimmunoprecipitation, kidney cell line, PMID 12732644; gst pull down, PMID 12732644; pull down, PMID 12732644
- LGALS3 interacts with KRAS (physical association). coimmunoprecipitation, epithelial cell, pancreatic ductal carcinoma cell, PMID 15205467
- RAF1 physically interacts with KRAS (physical interaction). two hybrid, PMID 10783161; pull down, PMID 19029954; fluorescent resonance energy transfer, PMID 20080631
- SHOC2 physically interacts with KRAS (physical interaction). two hybrid, PMID 10783161